A compound

## Properties
- Formula: (C34H55N3O42S5)n

This compound is Heparin-glucosamine.
KEGG compound C02834

## Cross-references
- PubChem: 5777
